Pathway figure: DHEA treatment through the mTOR signaling pathway
Paper: Deficiency of Gpr1 improves steroid hormone abnormality in hyperandrogenized mice. Ya-Li Yang, et al. Reprod Biol Endocrinol. 2018;16:50. PMC5968470, Fig. 6
Possible Homo sapiens genes, matched automatically to the figure's text: CYP11A1, STAR, CYP19A1, GC

Caption: Gpr1 deficiency attenuates the effect of DHEA and Chemerin/GPR1 signaling modulates estradiol biosynthesis in granulosa cells with DHEA treatment through the mTOR signaling pathway. a DHEA treatment led to decreased ovarian steroidogenesis. Gpr1 deficiency improved steroidogenesis in ovaries. b Chemerin/GPR1 signaling modulates elevated estradiol secretion induced by DHEA through the mTOR signaling pathway to affect key enzymes involved in estradiol synthesis
